DNMBP (Homo sapiens): relations recorded in NCI Pathway Interaction Database
Pathway Commons derived these pairs by rule from the database's reactions. Any PMIDs belong to those reactions, and may not test the pair.

DNMBP changes the state of CDC42 [PMID 1429634, 1439791, 1956381, 7479768, 7721814, 7753201 and 119 more].